# Phenanthroviridone aglycon
KEGG compound C12439

Properties
Formula: C20H12NO6R

Comment
Generic compound
R = 1-methylpropyl group

Cross-references
PubChem: 582829
ChEBI: 220585 31986
3DMET: B04518
